ZNF594: pathway-derived functional interactions
Reactome functional interaction network. Organism: Homo sapiens.

- ZNF594 is acted on by [expression control] CTCF.